Data on one enzyme class from the literature (BRENDA) (part 1 of 3)
Reaction: ATP + glycine + tRNAGly = AMP + diphosphate + glycyl-tRNAGly

Reaction and mechanism:
- ATP + glycine + tRNAGly = AMP + diphosphate + glycyl-tRNAGly (`half-of-the-sites' mechanism in aminoacylation); Bombyx mori [Freist 1996]

Natural substrates and products:
- enzyme plays an important role in transcription termination by affecting 3'-end formation; Saccharomyces cerevisiae [Johanson 2003]
- in a side reaction the enzyme also synthesizes dinucleoside polyphosphates, which probably participate in regulation of cell function; Salmonella enterica subsp. enterica serovar Typhimurium, Gallus gallus, Staphylococcus aureus, Brevibacillus brevis, Aliivibrio fischeri, Alcaligenes faecalis, eukaryota, Chlamydia trachomatis, Haemophilus influenzae, Mycoplasma genitalium, Mus musculus, Thermus thermophilus, Escherichia coli, Rattus norvegicus, Saccharomyces cerevisiae, Bos taurus, Bombyx mori, Geobacillus stearothermophilus [Freist 1996]
- participates in peptidoglycan synthesis; Staphylococcus aureus, Staphylococcus aureus H [Niyomporn 1968]
- phylogenetic analysis; Saccharomyces cerevisiae [Turner 2000]
- ATP + glycine + tRNAGly -> ? (insertion of glycine into proteins); Salmonella enterica subsp. enterica serovar Typhimurium, Gallus gallus, Staphylococcus aureus, Brevibacillus brevis, Aliivibrio fischeri, Alcaligenes faecalis, eukaryota, Chlamydia trachomatis, Haemophilus influenzae, Mycoplasma genitalium, Mus musculus, Thermus thermophilus, Escherichia coli, Rattus norvegicus, Saccharomyces cerevisiae, Bos taurus, Bombyx mori, Geobacillus stearothermophilus [Freist 1996]
- ATP + glycine + tRNAGly -> ? (protein synthesis); Staphylococcus aureus, Staphylococcus aureus H [Niyomporn 1968]
- ATP + glycine + tRNAGly -> AMP + diphosphate + glycyl-tRNAGly; Bombyx mori, Thermus thermophilus, Homo sapiens, Saccharomyces cerevisiae, Phaseolus vulgaris, Arabidopsis thaliana, Mus musculus, Campylobacter jejuni subsp. jejuni, Campylobacter jejuni subsp. jejuni NCTC 11168, Saccharomyces cerevisiae ATCC 204508, Aquifex aeolicus, Oryza sativa Japonica Group [Dignam 2003, Mazauric 1998, Mudge 1998, Magrath 1999, Turner 2000, Duchene 2001, Dignam 2001, Johanson 2003, Uwer 1998, Motley 2010, Tan 2012, Wu 2013, Andreev 2012, McMillan 2014, Qin 2014, Valencia-Sanchez 2016, Deng 2016, Mo 2016, Chien 2014, Zheng 2019]
- ATP + glycine + tRNAGly -> AMP + diphosphate + glycyl-tRNAGly (GlyRS allelic variants are causally associated with the Charcot-Marie-Tooth disease, the most common genetic disorder of the peripheral nervous system); Homo sapiens [Xie 2006]
- ATP + glycine + tRNAGly -> AMP + diphosphate + glycyl-tRNAGly (GlyRS mutations cause Charcot-Marie-Tooth peripheral neuropathies, at least 10 different mutant alleles, overview); Homo sapiens [Nangle 2007]
- ATP + glycine + tRNAGly -> AMP + diphosphate + glycyl-tRNAGly (GlyRS mutations cause Charcot-Marie-Tooth peripheral neuropathies, the most common heritable disease of the peripheral nervous system, overview); Homo sapiens [Xie 2007]
- ATP + glycine + tRNAGly -> AMP + diphosphate + glycyl-tRNAGly (enzyme mutation Nmf249 causes Charcot-Marie-Tooth peripheral neuropathy type 2D, overview); Mus musculus [Seburn 2006]
- ATP + glycine + tRNAGly -> AMP + diphosphate + glycyl-tRNAGly (enzyme mutations with reduced enzyme activity cause distal spinal muscular atrophy type V or Charcot-Marie-Tooth type 2D, i.e. dSMAV/CMT2D); Homo sapiens [Cader 2007]
- ATP + glycine + tRNAGly -> AMP + diphosphate + glycyl-tRNAGly (mutations in the enzyme cause Charcot-Marie-Tooth disease type 2D, CMT2D, and distal spinal muscular atrophy type V, dSMA-V, axonal neuropathies characterized by a phenotype that is more severe in the upper extremities, in most cases, mutant GARS protein mislocalizes in neuronal cells); Homo sapiens [Antonellis 2006]

Substrates and products:
- beta-subunit plays a major role in tRNA recognition; Escherichia coli [Nagel 1984]
- catalyzes a glycine-independent transfer of the gamma-phosphate group from ATP to nucleoside 5'-diphosphate; Escherichia coli [Led 1983]
- catalyzes alanine-dependent ATP-diphosphate exchange; Bombyx mori [Kurosawa 1972a]
- catalyzes glycine-dependent ATP-diphosphate exchange; Staphylococcus aureus, Staphylococcus aureus H, Bombyx mori, Brevibacillus brevis, Saccharomyces cerevisiae [Niyomporn 1968, Kurosawa 1972a, Surguchov 1975, Kern 1981]
- catalyzes the synthesis of P1,P4-di(adenosine)tetraphosphate (Ap4A), P1,P3-di(adenosine)triphosphate (Ap3A) and ADP from the enzyme bound glycyl adenylate; Escherichia coli [Freist 1996, Led 1983]
- enzyme binds the 3'-ends of mRNA from yeast competing with the cognate tRNAGly substrate; Saccharomyces cerevisiae [Johanson 2003]
- enzyme has two active sites for aminoacylation. tRNA2Gly binds with the enzyme in a molar ratio of 1:1. tRNA2Gly forms a 2:1 complex with the enzyme and is aminoacylated 2fold faster; Bombyx mori [Kawakami 1985]
- formation of glycine hydroxamate; Gallus gallus, Brevibacillus brevis [Freist 1996, Surguchov 1975]
- structure-function analysis; Homo sapiens [Xie 2006]
- the discriminator base at position 73, the second-base pair, C2*G71, in the acceptor stem, and the anticodon nucleotides, C35 and C36 contribute to the specific aminoacylation; Thermus thermophilus, Escherichia coli, Saccharomyces cerevisiae [Nameki 1997]
- the first base pair, G1*C72 is important for glycylation in E. coli and Thermus thermophilus; Thermus thermophilus, Escherichia coli [Nameki 1997]
- the third base pair, G3*C70 is important for glycylation in yeast; Saccharomyces cerevisiae [Nameki 1997]
- AMP + ADP -> P1,P3-bis(5'-adenosyl) triphosphate; Escherichia coli [Freist 1996, Led 1983]
- AMP + ATP -> P1,P4-bis(5'-adenosyl) tetraphosphate; Escherichia coli [Freist 1996, Led 1983]
- AMP + phosphate -> ADP; Escherichia coli [Freist 1996, Led 1983]
- ATP + glycine + tRNAGly -> AMP + diphosphate + glycyl-tRNAGly; Bos taurus, Salmonella enterica subsp. enterica serovar Typhimurium, Gallus gallus, Staphylococcus aureus, Brevibacillus brevis, Aliivibrio fischeri, Alcaligenes faecalis, eukaryota, Chlamydia trachomatis, Haemophilus influenzae, Mycoplasma genitalium, Mus musculus, Thermus thermophilus, Escherichia coli, Homo sapiens, Rattus norvegicus, Saccharomyces cerevisiae, Geobacillus stearothermophilus, Bombyx mori, Escherichia coli overproducing, Campylobacter jejuni subsp. jejuni, Campylobacter jejuni subsp. jejuni NCTC 11168 [Walker 1983, Freist 1996, Toth 1990, Ge 1994, Shiba 1994, Wagar 1995, Logan 1995, Kurosawa 1972a, Kurosawa 1972b, Roback 1972, Surguchov 1975, Francis 1976, McDonald 1980, Kern 1981, Wright 1981, Keng 1982, Webster 1983, Led 1983, Dignam 1984, Nagel 1984, Kawakami 1985, Toth 1986, Xie 2006, Antonellis 2006, Nangle 2007]
- ATP + glycine + tRNAGly -> AMP + diphosphate + glycyl-tRNAGly; further papers [Tan 2012]
- ATP + glycine + tRNAGly -> AMP + diphosphate + glycyl-tRNAGly (activity with tRNAs with modified nucleotides); Thermus thermophilus, Escherichia coli, Saccharomyces cerevisiae [Nameki 1997]
- ATP + glycine + tRNAGly -> AMP + diphosphate + glycyl-tRNAGly (binds two molecules of glycyl-AMP per tetramer); Escherichia coli [Ostrem 1974]
- ATP + glycine + tRNAGly -> AMP + diphosphate + glycyl-tRNAGly (can also charge the tRNAs of certain other bacteria and yeast); Staphylococcus aureus, Staphylococcus aureus H [Niyomporn 1968]
- ATP + glycine + tRNAGly -> AMP + diphosphate + glycyl-tRNAGly (chloroplastic and mitochondrial tRNA substrate specificity of chloroplastic isozyme GlyRS2, isozyme GlyRS1 is much less efficient); Phaseolus vulgaris [Duchene 2001]
- ATP + glycine + tRNAGly -> AMP + diphosphate + glycyl-tRNAGly (examination pf glycylation activities using in vitro mutant glycine tRNA transcripts. The recognition nucleotides are determined to be C35 and C36 of anticodon, C2-G71 and G3-C70 base-pairs of acceptor stem. Discriminator base A73 is not recognized by glycyl-tRNA synthetase); Aeropyrum pernix, Aeropyrum pernix DSM 11879 [Okamoto 2005]
- ATP + glycine + tRNAGly -> AMP + diphosphate + glycyl-tRNAGly (replacement of ATP by CTP, UTP, ITP, GTP, or TTP results in a decrease in the reaction rate to less than 7% of that with ATP); Staphylococcus aureus, Staphylococcus aureus H [Niyomporn 1968]
- ATP + glycine + tRNAGly -> AMP + diphosphate + glycyl-tRNAGly (substrate specificity with tRNAGly of diverse origins); Thermus thermophilus [Mazauric 1998]
- ATP + glycine + tRNAGly -> AMP + diphosphate + glycyl-tRNAGly (tRNA binding site structure, and wild-type and S581L mutant active site structures, overview); Homo sapiens [Cader 2007]
- ATP + glycine + tRNAGly -> AMP + diphosphate + glycyl-tRNAGly (the fusion protein catalyzes the aminoacylation of bovine tRNA); Homo sapiens [Williams 1995]
- ATP + glycine + tRNAGly -> AMP + diphosphate + glycyl-tRNAGly (the wild-type enzyme binds both tRNAGly and noncognate tRNAAla. The mutant lacking 55 N-terminal residues shows altered binding of tRNAGly and does not bind tRNAAla); Bombyx mori [Freist 1996, Wu 1995]
- ATP + glycine + tRNAGly -> AMP + diphosphate + glycyl-tRNAGly (two-step reaction); Homo sapiens [Xie 2007]
- ATP + glycine + tRNAGly -> AMP + diphosphate + glycyl-tRNAGly (usage of calf liver tRNA); Mus musculus [Seburn 2006]
- ATP + glycine + tRNAGly -> AMP + diphosphate + glycyl-tRNAGly (wild-type and mutant tRNAGly substrates); Saccharomyces cerevisiae [Johanson 2003]
- ATP + glycine + tRNAGly(C2*71-G2*C71) -> AMP + diphosphate + glycyl-tRNAGly(C2*71-G2*C71); Escherichia coli [Nameki 1997]
- ATP + glycine + tRNAGly(C2*G71-C2*A71) -> AMP + diphosphate + glycyl-tRNAGly(C2*G71-C2*A71); Escherichia coli [Nameki 1997]
- ATP + glycine + tRNAGly(G1*C72-A1*U72) -> AMP + diphosphate + glycyl-tRNAGly(G1*C72-A1*U72); Escherichia coli [Nameki 1997]
- ATP + glycine + tRNAGly(G1*C72-G1*U72) -> AMP + diphosphate + glycyl-tRNAGly(G1*C72-G1*U72); Escherichia coli [Nameki 1997]
- ATP + glycine + tRNAGly(U73-A73) -> AMP + diphosphate + glycyl-tRNAGly(U73-A73); Escherichia coli [Nameki 1997]
- ATP + glycine + tRNAGly(U73-C73) -> AMP + diphosphate + glycyl-tRNAGly(U73-C73); Escherichia coli [Nameki 1997]
- ATP + glycine + tRNAGly(U73-G73) -> AMP + diphosphate + glycyl-tRNAGly(U73-G73); Escherichia coli [Nameki 1997]

Cofactors:
- ATP; Bombyx mori, Thermus thermophilus, Homo sapiens, Saccharomyces cerevisiae, Phaseolus vulgaris, Arabidopsis thaliana, Mus musculus, Campylobacter jejuni subsp. jejuni, Aquifex aeolicus [Dignam 2003, Mazauric 1998, Mudge 1998, Magrath 1999, Turner 2000, Duchene 2001, Dignam 2001, Johanson 2003, Uwer 1998, Xie 2006, Cader 2007, Antonellis 2006, Seburn 2006, Nangle 2007, Xie 2007, Motley 2010, Tan 2012, Wu 2013, Andreev 2012, McMillan 2014, Qin 2014, Valencia-Sanchez 2016, Deng 2016, Mo 2016, Chien 2014]

Metals and ions:
- the enzyme is twice as active in Tris-HCl or Hepes-NaOH as it is in potassium phosphate buffer; Bombyx mori [Dignam 1984]
- Co2+ (activates with 5% of the efficiency of ATP); Staphylococcus aureus [Freist 1996, Niyomporn 1968]
- Co2+ (can replace Mg2+ in activation); Staphylococcus aureus [Freist 1996]
- Li+ (slightly stimulates in presence of Mg2+); Staphylococcus aureus [Niyomporn 1968]
- Mg2+; Escherichia coli, Homo sapiens, Mus musculus [Freist 1996, Xie 2006, Cader 2007, Antonellis 2006, Seburn 2006, Nangle 2007, Xie 2007]
- Mg2+ (can be replaced by Co2+ or Mn2+, with lower efficiency); Staphylococcus aureus [Freist 1996]
- Mg2+ (cannot be effectively replaced by other bivalent cations or spermidine); Bombyx mori [Freist 1996]
- Mg2+ (optimal Mg2+/ATP ratio is 5:1); Staphylococcus aureus [Freist 1996, Niyomporn 1968]
- Mg2+ (optimal MgCl2/ATP ratio is 1.5); Saccharomyces cerevisiae [Kern 1981]
- Mg2+ (optimal concentration is 3-5 mM); Bombyx mori [Dignam 1984]
- Mg2+ (required); Staphylococcus aureus, Saccharomyces cerevisiae, Bombyx mori, Thermus thermophilus [Freist 1996, Niyomporn 1968, Kern 1981, Dignam 1984, Mazauric 1998]
- Mn2+ (activates with 77% of the efficiency of Mg2+); Staphylococcus aureus [Freist 1996]
- Mn2+ (can replace Mg2+ in activation); Staphylococcus aureus, Escherichia coli [Freist 1996]
- Mn2+ (inhibition in presence of Mg2+); Staphylococcus aureus [Niyomporn 1968]
- Mn2+ (stimulates); Gallus gallus, Rattus norvegicus [Freist 1996]
- PO43- (phosphorylation and dephosphorylation seem to be a means of regulation); Mus musculus [Freist 1996]

Inhibitors (-):
- reversible denaturation by urea or guanidine-HCl, wild-type enzyme and N-terminally truncated mutant both dissociate to monomers and exhibit a cooperative transition at higher denaturant concentration, wild-type unfolds by a multistate process and 2 parallel state unfoldings, which are absent in the truncated mutant; Bombyx mori [Dignam 2001]
- 5'-adenylylimidodiphosphate (i.e. AMPPNP, a nonsubstrate ATP analogue, competitive inhibition); Bombyx mori [Dignam 2003]
- 5,5'-dithiobis(2-nitrobenzoate); Bombyx mori [Freist 1996]
- adenylylmethylenediphosphate (i.e. AMPPCP, a nonsubstrate ATP analogue, competitive inhibition); Bombyx mori [Dignam 2003]
- alpha,beta-methyleneadenosine 5'-diphosphate (i.e. AMPCPP, a nonsubstrate ATP analogue, competitive inhibition); Bombyx mori [Dignam 2003]
- Aminoethyl-AMP; Escherichia coli [Ostrem 1974]
- AMP; Staphylococcus aureus [Niyomporn 1968]
- AMP (competitive inhibition); Bombyx mori [Dignam 2003]
- citrate; Staphylococcus aureus [Niyomporn 1968]
- glycyl sulfamoyl adenosine; Bombyx mori [Dignam 2003]
- Inorganic sulfide (activity is restored by addition of glutathione, cysteine or cysteamine); Bombyx mori [Freist 1996]
- KCl (inhibits acylation of yeast tRNA, little effect on acylation of homologous tRNAGly); Staphylococcus aureus [Niyomporn 1968]
- Nalidixic acid; Saccharomyces cerevisiae [Freist 1996, Wright 1981]
- novobiocin; Saccharomyces cerevisiae [Wright 1981]
- Oxolinic acid; Saccharomyces cerevisiae [Freist 1996, Wright 1981]
- p-chloromercuribenzoate; Gallus gallus, Staphylococcus aureus [Freist 1996]
- p-chloromercuriphenylsulfonic acid (activity is not restored by treatment with 2-mercaptoethanol); Staphylococcus aureus [Niyomporn 1968]
- phosphate; Staphylococcus aureus, Bombyx mori [Niyomporn 1968, Kurosawa 1972a]
- spermine; Bombyx mori [Dignam 1984]

Enzyme: EC 6.1.1.14: glycine-tRNA ligase.
Class: Ligases > Forming carbon-oxygen bonds > Ligases forming aminoacyl-tRNA and related compounds
Synonyms: Glycyl-tRNA synthetase, Synthetase, glycyl-transfer ribonucleate, Glycyl-transfer ribonucleate synthetase, Glycyl-transfer RNA synthetase, Glycyl-transfer ribonucleic acid synthetase, Glycyl translase, GlyRS, More, Glycine--tRNA ligase, GARS, glycyl-tRNA synthetase 1, GRS1, GlyRS2, GlyRS1, glycyl tRNA synthetase
KEGG pathways: Aminoacyl-tRNA biosynthesis; Biosynthesis of secondary metabolites; Purine metabolism
MetaCyc pathways: tRNA charging
Protein:
- Bos taurus, Alcaligenes faecalis, Aliivibrio fischeri, Brevibacillus brevis, Chlamydia trachomatis, Escherichia coli, eukaryota, Gallus gallus, Geobacillus stearothermophilus, Haemophilus influenzae, Homo sapiens, Mus musculus, Mycoplasma genitalium, Rattus norvegicus, Saccharomyces cerevisiae, Salmonella enterica subsp. enterica serovar Typhimurium, Staphylococcus aureus, Thermus thermophilus, Bombyx mori, Staphylococcus aureus H, Cricetulus griseus, Oryctolagus cuniculus, Aquifex aeolicus, Arabidopsis thaliana [Walker 1983, Freist 1996, Williams 1995, Ge 1994, Shiba 1994, Nameki 1997, Wagar 1995, Logan 1995, Niyomporn 1968, Ostrem 1974, Surguchov 1975, Kern 1981, Wright 1981, Keng 1982, Webster 1983, Led 1983, Dignam 1984, Nagel 1984, Kawakami 1985, Toth 1986, Magrath 1999, Nathanson 2000, Dignam 2001, Johanson 2003, Chang 2004]
- further papers [Dierick 2008, Chen 2008, Motley 2010, Oberthuer 2011, Andreev 2012, Valencia-Sanchez 2016, Chien 2014]
- 2 dual-targeted isozymes; Phaseolus vulgaris [Duchene 2001]
- 2 enzyme forms; Bombyx mori, Escherichia coli [Kurosawa 1972b, Francis 1976]
- 2 enzyme forms; enzyme forms A and B; Bombyx mori [Kurosawa 1972a]
- 2 genes grs1 and grs2 encoding GlyRS1, a mitochondrial and cytoplasmic isozyme, and GlyRS2, a dispensable mitochondrial isozyme; Saccharomyces cerevisiae [Turner 2000]
- BALB mice, gene GARS; Mus musculus [Seburn 2006]
- class II enzyme; Thermus thermophilus [Mazauric 1998]
- cultivar Ningjing 4; Oryza sativa Japonica Group [Zheng 2019]
- gene GARS; Homo sapiens [Cader 2007, Nangle 2007, Blumen 2010]
- mouse models of Charcot-Marie-Tooth disease type 2D, CMT2D, are established; Mus musculus [Motley 2010]
- overproducing strain; Escherichia coli, Escherichia coli overproducing [McDonald 1980]
- recombinant purified enzyme, expressed in Escherichia coli; Bombyx mori [Dignam 2003]
- wild-type and mutant enzymes with altered amino acid binding site; Escherichia coli [Toth 1990]
- wild-type and temperature-sensitive mutant; Escherichia coli [Roback 1972]
- wild-type and truncated enzyme forms; Bombyx mori [Freist 1996, Wu 1995]
- At1g29880 (O23627), EDD1 (Q8L785) (At1g29880 (O23627): 2 dual-targeted isozymes; EDD1 (Q8L785): 2 dual-targeted isozymes); Arabidopsis thaliana [Duchene 2001]
- EDD1 (Q8L785); Arabidopsis thaliana [Uwer 1998]
- GARS1 (P41250); Homo sapiens [Mudge 1998, Antonellis 2006, Xie 2007, McMillan 2014, Qin 2014, Deng 2016, Mo 2016]
- GARS1 (P41250) (gene GARS); Homo sapiens [Xie 2006]
- glyQ (Q9PPK3) (alpha subunit); Campylobacter jejuni subsp. jejuni, Campylobacter jejuni subsp. jejuni NCTC 11168 [Tan 2012]
- glyQS (P56206) (gene glyS); Thermus thermophilus [Shimizu 2007]
- glyS (Q9YBF8); Aeropyrum pernix, Aeropyrum pernix DSM 11879 [Okamoto 2005]
- GRS1 (P38088) (mitochondrial isoform GlyRS1); Saccharomyces cerevisiae ATCC 204508 [Wu 2013]
- GRS1 (P38088), GRS2 (Q06817) (GRS1 (P38088): mitochondrial isoform GlyRS1; GRS2 (Q06817): isoform GlyRS2); Saccharomyces cerevisiae [Wu 2013]

References:
[Walker 1983] Walker, E.J.; Treacy, G.B.; Jeffrey, P.D. Molecular weights of mitochondrial and cytoplasmic aminoacyl-tRNA synthetases of beef liver and their complexes (1983), Biochemistry, 22, 1934-1941.
[Freist 1996] Freist, W.; Logan, D.T.; Gauss, D.H. Glycyl-tRNA synthetase (1996), Biol. Chem. Hoppe-Seyler, 377, 343-356.
[Williams 1995] Williams, J.; Osvath, S.; Khong, T.F.; Pearse.M.; Power, D. Cloning, sequencing and bacterial expression of human glycine tRNA synthetase (1995), Nucleic Acids Res., 23, 1307-1310.
[Toth 1990] Toth, M.J.; Schimmel, P. A mutation in the small subunit of glycyl-tRNA synthetase affects amino acid activation and subunit association parameters (1990), J. Biol. Chem., 265, 1005-1009.
[Ge 1994] Ge, Q.; Trieu, E.P.; Targoff, I.N. Primary structure and functional expression in human glycyl-tRNA synthetase, an autoantigen in myositis (1994), J. Biol. Chem., 269, 28790-28797.
[Shiba 1994] Shiba, K.; Schimmel, P.; Motegi, H.; Noda, T. Human glycyl-tRNA synthetase. Wide divergence of primary structure from bacterial counterpart and species-specific aminoacylation (1994), J. Biol. Chem., 269, 30049-30055.
[Nameki 1997] Nameki, N.; Tamura, K.; Asahara, H.; Hasegawa, T. Recognition of tRNAGly by three widely diverged glycyl-tRNA synthetases (1997), J. Mol. Biol., 268, 640-647.
[Wagar 1995] Wagar, E.A.; Giese, M.J.; Yasin, B.; Pang, M. The glycyl-tRNA synthetase of Chlamydia trachomatis (1995), J. Bacteriol., 177, 5179-5185.
[Wu 1995] Wu, H.; Nada, S.; Dignam, D. Analysis of truncated forms of Bombyx mori glycyl-tRNA synthetase: Function of an N-terminal structure in RNA binding (1995), Biochemistry, 34, 16327-16336.
[Logan 1995] Logan, D.T.; Mazauric, M.H.; Kern, D.; Moras, D. Crystal structure of glycyl-tRNA synthetase from Thermus thermophilus (1995), EMBO J., 14, 4156-4167.
[Niyomporn 1968] Niyomporn, B.; Dahl, J.L.; Strominger, J.L. Biosynthesis of the peptidoglycan of bacterial cell walls. IX. Purification and properties of glycyl transfer ribonucleic acid synthetase from Staphylococcus aureus (1968), J. Biol. Chem., 243, 773-778.
[Kurosawa 1972a] Kurosawa, S.; Komano, T.; Onodera, K. Glycine activating enzyme in the posterior silkgland of silkworm (1972), Agric. Biol. Chem., 36, 779-784.
[Kurosawa 1972b] Kurosawa, S.; Onodera, K. Correlation between two glycine tRNAs and corresponding glycyl tRNA synthetase (1972), Agric. Biol. Chem., 36, 1051-1053.
[Roback 1972] Roback, E.R.; Friesen, J.D.; Fiil, N.P. A temperature-sensitive glycyl-transfer ribonucleic acid synthetase mutant of Escherichia coli (1972), Can. J. Microbiol., 19, 421-426.
[Ostrem 1974] Ostrem, D.L.; Berg, P. Glycyl transfer ribonucleic acid synthetase from Escherichia coli. Purification, properties, and substrate binding (1974), Biochemistry, 13, 1338-1348.
[Surguchov 1975] Surguchov, A.P.; Surguchova, I.G. Two enzymatically active forms of glycyl-tRNA synthetase from Bacillus brevis (1975), Eur. J. Biochem., 54, 175-184.
[Francis 1976] Francis, T.A.; Nagel, G.M. Glycyl-tRNA synthetase: evidence for two enzyme forms and sigmoidal saturation kinetics (1976), Biochem. Biophys. Res. Commun., 70, 862-868.
[McDonald 1980] McDonald, T.; Breite, L.; Pangburn, K.L.W.; Hom, S.; Manser, J.; Nagel, G.M. Overproduction, purification, and subunit structure of Escherichia coli glycyl transfer ribonucleic acid synthetase (1980), Biochemistry, 19, 1402-1409.
[Kern 1981] Kern, D.; Giege, R.; Ebel, J.P. Glycyl-tRNA synthetase from baker's yeast. Interconversion between active and inactive forms of the enzyme (1981), Biochemistry, 20, 122-131.
[Wright 1981] Wright, H.T.; Nurse, K.C.; Goldstein, D.J. Naldixic acid, oxolinic acid, and novobiocin inhibit yeast glycyl- and leucyl-transfer RNA synthetases (1981), Science, 213, 455-456.
[Keng 1982] Keng, T.; Webster, T.A.; Sauer, R.T.; Schimmel, P. Gene for Escherichia coli glycyl-tRNA synthetase has tandem subunit coding regions in the same reading frame (1982), J. Biol. Chem., 257, 12503-12508.
[Webster 1983] Webster, T.A.; Gibson, B.W.; Keng, T.; Biemann, K.; Schimmel, P. Primary structures of both subunits of Escherichia coli glycyl-tRNA synthetase (1983), J. Biol. Chem., 258, 10637-10641.
[Led 1983] Led, J.J.; Switon, W.K.; Jensen, K.F. Phosphorolytic activity of Escherichia coli glycyl-tRNA synthetase towards its cognate aminoacyl adenylate detected by 31P-NMR spectroscopy and thin-layer chromatography (1983), Eur. J. Biochem., 136, 469-479.
[Dignam 1984] Dignam, S.S.; Dignam, J.D. Glycyl- and alanyl-tRNA synthetases from Bombyx mori. Purification and properties (1984), J. Biol. Chem., 259, 4043-4048.
[Nagel 1984] Nagel, G.M.; Cumberledge, S.; Johnson, M.S.; Petrella, E.; Weber, B.H. The beta subunit of E. coli glycyl-tRNA synthetase plays a major role in tRNA recognition (1984), Nucleic Acids Res., 12, 4377-4384.
[Kawakami 1985] Kawakami, M; Nishio, K. Subunit structure and tRNA-binding properties of Bombyx mori glycyl-tRNA synthetase (1985), J. Biochem., 98, 177-186.
[Toth 1986] Toth, M.J.; Schimmel, P. Internal structural features of E. coli glycyl-tRNA synthetase examined by subunit polypeptide chain fusion (1986), J. Biol. Chem., 261, 6643-6646.
[Dignam 2003] Dignam, J.D.; Nada, S.; Chaires, J.B. Thermodynamic characterization of the binding of nucleotides to glycyl-tRNA synthetase (2003), Biochemistry, 42, 5333-5340.
[Mazauric 1998] Mazauric, M.H.; Keith, G.; Logan, D.; Kreutzer, R.; Giege, R.; Kern, D. Glycyl-tRNA synthetase from Thermus thermophilus--wide structural divergence with other prokaryotic glycyl-tRNA synthetases and functional inter-relation with prokaryotic and eukaryotic glycylation systems (1998), Eur. J. Biochem., 251, 744-757.
[Mudge 1998] Mudge, S.J.; Williams, J.H.; Eyre, H.J.; Sutherland, G.R.; Cowan, P.J.; Power, D.A. Complex organisation of the 5'-end of the human glycine tRNA synthetase gene (1998), Gene, 209, 45-50.
[Magrath 1999] Magrath, C.; Hyman, L.E. A mutation in GRS1, a glycyl-tRNA synthetase, affects 3'-end formation in Saccharomyces cerevisiae (1999), Genetics, 152, 129-141.
[Turner 2000] Turner, R.J.; Lovato, M.; Schimmel, P. One of two genes encoding glycyl-tRNA synthetase in Saccharomyces cerevisiae provides mitochondrial and cytoplasmic functions (2000), J. Biol. Chem., 275, 27681-27688.
[Nathanson 2000] Nathanson, L.; Deutscher, M.P. Active aminoacyl-tRNA synthetases are present in nuclei as a high molecular weight multienzyme complex (2000), J. Biol. Chem., 275, 31559-31562.
[Duchene 2001] Duchene, A.M.; Peeters, N.; Dietrich, A.; Cosset, A.; Small, I.D.; Wintz, H. Overlapping destinations for two dual targeted glycyl-tRNA synthetases in Arabidopsis thaliana and Phaseolus vulgaris (2001), J. Biol. Chem., 276, 15275-15283.
[Dignam 2001] Dignam, J.D.; Qu, X.; Chaires, J.B. Equilibrium unfolding of Bombyx mori glycyl-tRNA synthetase (2001), J. Biol. Chem., 276, 4028-4037.
[Johanson 2003] Johanson, K.; Hoang, T.; Sheth, M.; Hyman, L.E. GRS1, a yeast tRNA synthetase with a role in mRNA 3' end formation (2003), J. Biol. Chem., 278, 35923-35930.
[Uwer 1998] Uwer, U.; Willmitzer, L.; Altmann, T. Inactivation of a glycyl-tRNA synthetase leads to an arrest in plant embryo development (1998), Plant Cell, 10, 1277-1294.
[Chang 2004] Chang, K.J.; Wang, C.C. Translation initiation from a naturally occurring non-AUG codon in Saccharomyces cerevisiae (2004), J. Biol. Chem., 279, 13778-13785.
[Xie 2006] Xie, W.; Schimmel, P.; Yang, X.L. Crystallization and preliminary X-ray analysis of a native human tRNA synthetase whose allelic variants are associated with Charcot-Marie-Tooth disease (2006), Acta Crystallogr. Sect. F, 62, 1243-1246.
[Cader 2007] Cader, M.Z.; Ren, J.; James, P.A.; Bird, L.E.; Talbot, K.; Stammers, D.K. Crystal structure of human wildtype and S581L-mutant glycyl-tRNA synthetase, an enzyme underlying distal spinal muscular atrophy (2007), FEBS Lett., 581, 2959-2964.
[Shimizu 2007] Shimizu, H.; Yokobori, S.; Ohkuri, T.; Yokogawa, T.; Nishikawa, K.; Yamagishi, A. Extremely thermophilic translation system in the common ancestor commonote: ancestral mutants of Glycyl-tRNA synthetase from the extreme thermophile Thermus thermophilus (2007), J. Mol. Biol., 369, 1060-1069.
[Antonellis 2006] Antonellis, A.; Lee-Lin, S.Q.; Wasterlain, A.; Leo, P.; Quezado, M.; Goldfarb, L.G.; Myung, K.; Burgess, S.; Fischbeck, K.H.; Green, E.D. Functional analyses of glycyl-tRNA synthetase mutations suggest a key role for tRNA-charging enzymes in peripheral axons (2006), J. Neurosci., 26, 10397-10406.
[Seburn 2006] Seburn, K.L.; Nangle, L.A.; Cox, G.A.; Schimmel, P.; Burgess, R.W. An active dominant mutation of glycyl-tRNA synthetase causes neuropathy in a Charcot-Marie-Tooth 2D mouse model (2006), Neuron, 51, 715-726.
[Nangle 2007] Nangle, L.A.; Zhang, W.; Xie, W.; Yang, X.L.; Schimmel, P. Charcot-Marie-Tooth disease-associated mutant tRNA synthetases linked to altered dimer interface and neurite distribution defect (2007), Proc. Natl. Acad. Sci. USA, 104, 11239-11244.
[Xie 2007] Xie, W.; Nangle, L.A.; Zhang, W.; Schimmel, P.; Yang, X.L. Long-range structural effects of a Charcot-Marie-Tooth disease-causing mutation in human glycyl-tRNA synthetase (2007), Proc. Natl. Acad. Sci. USA, 104, 9976-9981.
[Dierick 2008] Dierick, I.; Baets, J.; Irobi, J.; Jacobs, A.; De Vriendt, E.; Deconinck, T.; Merlini, L.; Van den Bergh, P.; Rasic, V.M.; Robberecht, W.; Fischer, D.; Morales, R.J.; Mitrovic, Z.; Seeman, P.; Mazanec, R.; Kochanski, A.; Jordanova, A.; Auer-Grumbach, M.; Helderman-van den Enden, A.T.; Wokke, J.H. Relative contribution of mutations in genes for autosomal dominant distal hereditary motor neuropathies: a genotype-phenotype correlation study (2008), Brain, 131, 1217-1227.
[Chen 2008] Chen, S.; Lin, G.; Chang, K.; Yeh, L.; Wang, C. Translational efficiency of a non-AUG initiation codon is significantly affected by its sequence context in yeast (2008), J. Biol. Chem., 283, 3173-3180.
[Motley 2010] Motley, W.W.; Talbot, K.; Fischbeck, K.H. GARS axonopathy: not every neurons cup of tRNA (2010), Trends Neurosci., 33, 59-66.
[Blumen 2010] Blumen, S.; Drory, V.; Sadeh, M.; El-Ad, B.; Soimu, U.; Groozman, G.; Bouchard, J.; Goldfarb, L. Mutational analysis of glycyl-tRNA synthetase (GARS) gene in Hirayama disease (2010), Amyotroph. Lateral Scler., 11, 237-239.
[Oberthuer 2011] Oberthuer, D.; Eichert, A.; Erdmann, V.A.; Fuerste, J.P.; Betzel, C.h.; Foerster, C. The crystal structure of a Thermus thermophilus tRNAGly acceptor stem microhelix at 1.6 A resolution (2011), Biochem. Biophys. Res. Commun., 404, 245-249.
[Tan 2012] Tan, K.; Zhou, M.; Zhang, R.; Anderson, W.F.; Joachimiak, A. The crystal structures of the alpha-subunit of the alpha2beta2 tetrameric glycyl-tRNA synthetase (2012), J. Struct. Funct. Genomics, 13, 233-239.
[Wu 2013] Wu, Y.H.; Chang, C.P.; Chien, C.I.; Tseng, Y.K.; Wang, C.C. An insertion peptide in yeast glycyl-tRNA synthetase facilitates both productive docking and catalysis of cognate tRNAs (2013), Mol. Cell. Biol., 33, 3515-3523.
[Andreev 2012] Andreev, D.E.; Hirnet, J.; Terenin, I.M.; Dmitriev, S.E.; Niepmann, M.; Shatsky, I.N. Glycyl-tRNA synthetase specifically binds to the poliovirus IRES to activate translation initiation (2012), Nucleic Acids Res., 40, 5602-5614.
[Okamoto 2005] Okamoto, K.; Kuno, A.; Hasegawa, T. Recognition sites of glycine tRNA for glycyl-tRNA synthetase from hyperthermophilic archaeon, Aeropyrum pernix K1 (2005), Nucleic Acids Symp. Ser., 2005, 299-300.
[McMillan 2014] McMillan, H.J.; Schwartzentruber, J.; Smith, A.; Lee, S.; Chakraborty, P.; Bulman, D.E.; Beaulieu, C.L.; Majewski, J.; Boycott, K.M.; Geraghty, M.T. Compound heterozygous mutations in glycyl-tRNA synthetase are a proposed cause of systemic mitochondrial disease (2014), BMC Med. Genet., 15, 36 .
[Qin 2014] Qin, X.; Hao, Z.; Tian, Q.; Zhang, Z.; Zhou, C.; Xie, W. Cocrystal structures of glycyl-tRNA synthetase in complex with tRNA suggest multiple conformational states in glycylation (2014), J. Biol. Chem., 289, 20359-20369 .
[Valencia-Sanchez 2016] Valencia-Sanchez, M.I.; Rodriguez-Hernandez, A.; Ferreira, R.; Santamaria-Suarez, H.A.; Arciniega, M.; Dock-Bregeon, A.C.; Moras, D.; Beinsteiner, B.; Mertens, H.; Svergun, D.; Brieba, L.G.; Grotli, M.; Torres-Larios, A. Structural insights into the polyphyletic origins of glycyl tRNA synthetases (2016), J. Biol. Chem., 291, 14430-14446 .
[Deng 2016] Deng, X.; Qin, X.; Chen, L.; Jia, Q.; Zhang, Y.; Zhang, Z.; Lei, D.; Ren, G.; Zhou, Z.; Wang, Z.; Li, Q.; Xie, W. Large conformational changes of insertion 3 in human glycyl-tRNA synthetase (hGlyRS) during catalysis (2016), J. Biol. Chem., 291, 5740-5752 .
[Mo 2016] Mo, Z.; Zhang, Q.; Liu, Z.; Lauer, J.; Shi, Y.; Sun, L.; Griffin, P.R.; Yang, X.L. Neddylation requires glycyl-tRNA synthetase to protect activated E2 (2016), Nat. Struct. Mol. Biol., 23, 730-737 .
[Chien 2014] Chien, C.I.; Chen, Y.W.; Wu, Y.H.; Chang, C.Y.; Wang, T.L.; Wang, C.C. Functional substitution of a eukaryotic glycyl-tRNA synthetase with an evolutionarily unrelated bacterial cognate enzyme (2014), PLoS ONE, 9, e94659 .
[Zheng 2019] Zheng, H.; Wang, Z.; Tian, Y.; Liu, L.; Lv, F.; Kong, W.; Bai, W.; Wang, P.; Wang, C.; Yu, X.; Liu, X.; Jiang, L.; Zhao, Z.; Wan, J. Rice albino 1, encoding a glycyl-tRNA synthetase, is involved in chloroplast development and establishment of the plastidic ribosome system in rice (2019), Plant Physiol. Biochem., 139, 495-503.